Relations of Homo sapiens EPHB3 in Comparative Toxicogenomics Database, through Pathway Commons
This database curates links between chemicals and genes. Its gene-to-gene pairs are inferred by rule, often only because both genes are linked to the same chemical, so the cited papers may not show a direct effect.

EPHB3 has its expression controlled by NOG [PMID 27188386].
EPHB3 is affected by 15-acetyldeoxynivalenol [PMID 23792671]; 17beta-estradiol [PMID 36828454]; 2-naphthylamine [PMID 18247414]; Arsenic [PMID 25304211]; Cuprizon [PMID 34122009]; N(alpha)-methyl-L-tryptophan [PMID 31054353]; N-methyl-N'-nitro-N-nitrosoguanidine [PMID 12634122]; Nicotine [PMID 18247414]; S-(1,2-dichlorovinyl)-L-cysteine [PMID 35811015]; all-trans-retinoic acid [PMID 23724009]; atrazine [PMID 22378314]; benzatropine [PMID 34122009]; benzo[a]pyrene [PMID 18247414, 26001963, 27901495]; bisphenol A [PMID 25181051, 27685785, 31601247, 33296240, 34947998, 36828454]; butanal [PMID 26079696]; cisplatin [PMID 27392435]; clozapine [PMID 34122009]; dorsomorphin [PMID 27188386]; doxorubicin [PMID 29803840]; fulvestrant [PMID 31601247]; lipopolysaccharide [PMID 35811015]; methylisothiazolinone [PMID 31629900]; ponatinib [PMID 19878872]; propanal [PMID 26079696]; silicon dioxide [PMID 25895662].
EPHB3 is affected by sodium arsenite [PMID 28589171]; sunitinib [PMID 31533062]; urethane [PMID 28818685]; valproic acid [PMID 24383497, 26272509, 27188386]; zearalenone [PMID 36828454]; zoledronic acid [PMID 24714768].